# ADCY1
Organism: Homo sapiens
Identifier: Q08828
Protein name: Adenylate cyclase type 1

Regulation collected from pathway and interaction resources:
GNAS (Neuroendocrine secretory protein 55) activates ADCY1 [ACSN, CA1, CellTalkDB, EMBRACE, Fantom5, KEGG, KEGG-MEDICUS, SIGNOR, STRING, Wang, iTALK; PMID 21406690, 9228084, 2022671, 210183, 6935665, 32196115, 17652154]
GNAS (Protein ALEX) activates ADCY1 [ACSN, CA1, CellTalkDB, EMBRACE, Fantom5, KEGG, KEGG-MEDICUS, SIGNOR, STRING, Wang, iTALK; PMID 21406690, 9228084, 2022671, 210183, 6935665, 32196115, 17652154]
GNAS (Guanine nucleotide-binding protein G(s) subunit alpha isoforms short) activates ADCY1 [ACSN, CA1, CellTalkDB, EMBRACE, Fantom5, KEGG, KEGG-MEDICUS, SIGNOR, STRING, Wang, iTALK; PMID 21406690, 9228084, 2022671, 210183, 6935665, 32196115, 17652154]
GNAS (Guanine nucleotide-binding protein G(s) subunit alpha isoforms XLas) activates ADCY1 [ACSN, CA1, CellTalkDB, EMBRACE, Fantom5, KEGG, KEGG-MEDICUS, SIGNOR, STRING, Wang, iTALK; PMID 21406690, 9228084, 2022671, 210183, 6935665, 32196115, 17652154]
CALM1 (Calmodulin-1) activates ADCY1 [CA1, Cui2007, Wang; PMID 2022671, 7685187, 8417150]
CALM2 (Calmodulin-2) activates ADCY1 [CA1, Cui2007, Wang; PMID 2022671, 7685187, 8417150]
CALM3 (Calmodulin-3) activates ADCY1 [CA1, Cui2007, Wang; PMID 2022671, 7685187, 8417150]
GNAI2 (Guanine nucleotide-binding protein G(i) subunit alpha-2) inhibits ADCY1 [CellTalkDB, EMBRACE, Fantom5, HPRD, KEGG-MEDICUS, Ramilowski2015, SIGNOR, STRING, Wang, connectomeDB2020, iTALK; PMID 2121366, 19703466, 8327893]
GNAI1 (Guanine nucleotide-binding protein G(i) subunit alpha-1) inhibits ADCY1 [KEGG, KEGG-MEDICUS, SIGNOR, Wang; PMID 15922020, 19703466]
GNAI3 (Guanine nucleotide-binding protein G(i) subunit alpha-3) inhibits ADCY1 [KEGG-MEDICUS, SIGNOR, Wang; PMID 19703466, 8327893]
GNAL (Guanine nucleotide-binding protein G(olf) subunit alpha) activates ADCY1 [KEGG, SIGNOR, Wang; PMID 21303898]
GNAZ (Guanine nucleotide-binding protein G(z) subunit alpha) inhibits ADCY1 [CA1, Cui2007, SIGNOR, Wang; PMID 7829508]
GNB2 (Guanine nucleotide-binding protein G(I)/G(S)/G(T) subunit beta-2) inhibits ADCY1 [CA1; PMID 2022671]
GNB5 (Guanine nucleotide-binding protein subunit beta-5) inhibits (majority of sources) or activates ADCY1 [KEGG, SIGNOR; PMID 21303898]
Signalling regulators without a cited paper, each activates ADCY1: AKT3, PRELID3B, PRKACA, PRKCA, PRKCD [KEGG]; AVP, CALML3, CALML5, EDN1, EDNRA, GTPBP1, HRAS, IL1A, MC1R, PRKCE, PTH, TGM2, VIP [Wang]; CALML6 [KEGG, Wang]
Signalling regulators without a cited paper, each inhibits ADCY1: CAMK4, CNR1, HLA-DQB1 [KEGG]; GNAO1 [KEGG, KEGG-MEDICUS, Wang]; GNB1, GNGT1, NPPA, S1PR1, SST [Wang]
E2F4 (Transcription factor E2F4) regulates transcription of ADCY1 [HTRIdb; PMID 17531812]
Binding partners, no direction known: AGA [Cui2007, Wang]; MTG1 [Cui2007, Wang]

Intercellular roles and location: cell surface, cell surface ligand, intracellular, plasma membrane, receptor, transmembrane
SIGNOR pathways: GABAergic synapse ; Glutamatergic synapse; Neurotransmitters release; Sonic Hedgehog; Thyroid Hormone Metabolism; WNT Signaling